Reaction: 1,2-Diacyl-sn-glycerol(18:2(9Z,12Z)/20:5(5Z,8Z,11Z,14Z,17Z)) (MNXM1091559) + (6Z,9Z,12Z)-octadecatrienoyl-CoA (MNXM1104071) = Triacylglycerol (18:2(9Z,12Z)/20:5(5Z,8Z,11Z,14Z,17Z)/18:3(6Z,9Z,12Z)) (MNXM1094224) + CoA (MNXM727276)
Not balanced or not checked.
Compounds:
- 1,2-Diacyl-sn-glycerol(18:2(9Z,12Z)/20:5(5Z,8Z,11Z,14Z,17Z)) (MNXM1091559; biggM:12dgr182n6205n3)
- (6Z,9Z,12Z)-octadecatrienoyl-CoA (MNXM1104071; chebi:57363), C39H60N7O17P3S, charge -4, SMILES CCCCC/C=C\C/C=C\C/C=C\CCCCC(=O)SCCNC(=O)CCNC(=O)[C@H](O)C(C)(C)COP(=O)([O-])OP(=O)([O-])OC[C@H]1O[C@@H](N2C=NC3=C2N=CN=C3N)[C@H](O)[C@@H]1OP(=O)([O-])[O-]
- Triacylglycerol (18:2(9Z,12Z)/20:5(5Z,8Z,11Z,14Z,17Z)/18:3(6Z,9Z,12Z)) (MNXM1094224; biggM:tag182n6205n3183n6)
- CoA (MNXM727276; chebi:57287), C21H32N7O16P3S, charge -4, SMILES CC(C)(COP(=O)([O-])OP(=O)([O-])OC[C@H]1O[C@@H](N2C=NC3=C2N=CN=C3N)[C@H](O)[C@@H]1OP(=O)([O-])[O-])[C@@H](O)C(=O)NCCC(=O)NCCS

The same reaction in each source database:
- BiGG: Coenzyme A + Triacylglycerol (18:2(9Z,12Z)/20:5(5Z,8Z,11Z,14Z,17Z)/18:3(6Z,9Z,12Z)) = Gamma-linolenoyl-CoA + 1,2-Diacyl-sn-glycerol(18:2(9Z,12Z)/20:5(5Z,8Z,11Z,14Z,17Z))

Names: Acyl-CoA: diacylglycerol acyltransferase (18:2(9Z,12Z)/20:5(5Z,8Z,11Z,14Z,17Z)/18:3(6Z,9Z,12Z))

Source identifiers: BiGG ACOADAGAT_LNA_EPA_GLNA_c
MetaNetX MNXR154291
